A drug group

[Class]
  Antiviral
  DG01937  Anti-cytomegalovirus agent

The drug group described above: Fomivirsen
KEGG drug group DG01125

[Members]
  D07989  Fomivirsen (INN)
  D02736  Fomivirsen sodium (USAN)

[Comment]
  ATC code: S01AD08
